GGACT
Organism: Homo sapiens
Identifier: Q9BVM4
Protein name: Gamma-glutamylaminecyclotransferase

Regulation collected from pathway and interaction resources:
FOXP3 (Forkhead box protein P3) regulates transcription of GGACT [HTRIdb; PMID 20554955]
Binding partners, no direction known: PLAAT5 [HuRI, IntAct; PMID 25416956, 32296183]

Intercellular roles and location: intracellular